Cyanoamino acid metabolism

59 reactions in ModelSEED biochemistry, ordered through shared intermediates.

1. L-tyrosine,NADPH:oxygen oxidoreductase (N-hydroxylating) (rxn00523): NADPH + O2 + L-Tyrosine => H2O + NADP + N-Hydroxy-L-tyrosine. EC 1.14.13.41
2. N-hydroxy-L-tyrosine,NADPH:oxygen oxidoreductase (N-hydroxylating) (rxn03082): NADPH + O2 + H+ + N-Hydroxy-L-tyrosine => H2O + NADP + N,N-Dihydroxy-L-tyrosine. EC 1.14.13.41
3. R07190 (rxn04971): H+ + N,N-Dihydroxy-L-tyrosine => H2O + CO2 + (Z)-4-Hydroxyphenylacetaldehyde-oxime. EC 1.14.13.41
4. (Z)-4-hydroxyphenylacetaldehyde-oxime,NADPH:oxygen oxidoreductase (rxn03993): NADPH + O2 + H+ + (Z)-4-Hydroxyphenylacetaldehyde-oxime => 2 H2O + NADP + (S)-4-Hydroxymandelonitrile. EC 1.14.13.68
5. 4-Hydroxymandelonitrile hydroxybenzaldehyde-lyase (rxn01935): (S)-4-Hydroxymandelonitrile <=> HCN + p-Hydroxybenzaldehyde. EC 4.1.2.11
6. R00152 (rxn00115): HCN => CO2 + NH3
7. 5,10-Methylenetetrahydrofolate:glycine hydroxymethyltransferase (rxn00692): H2O + Glycine + 5-10-Methylenetetrahydrofolate <=> L-Serine + Tetrahydrofolate. EC 2.1.2.1; dG'0 1.5 +/- 0.2 kcal/mol (openTECR)
8. alpha-Aminopropiononitrile aminohydrolase (rxn02525): NH3 + Alanine => 2 H2O + H+ + alpha-Aminopropiononitrile. EC 3.5.5.1
9. alpha-Aminopropiononitrile aminohydrolase (rxn09519): 2 H2O + H+ + alpha-Aminopropiononitrile <=> NH3 + L-Alanine. EC 3.5.5.1
10. UDPglucose:2-hydroxy-2-methylpropanenitrile beta-D-glucosyltransferase (rxn02589): UDP + H+ + Linamarin <=> UDP-glucose + Acetone cyanhydrin. EC 2.4.1.63
11. Acetone-cyanohydrin acetone-lyase (cyanide-forming) (rxn01131): Acetone cyanhydrin <=> HCN + Acetone. EC 4.1.2.46
12. formamide hydro-lyase (cyanide-forming) (rxn01023): H2O + HCN => Formamide. EC 2.7.1.59, 4.2.1.66, 5.1.3.8
13. Formamide amidohydrolase (rxn00374): H2O + Formamide <=> NH3 + Formate. EC 3.5.1.49; dG'0 -17.8 +/- 1.2 kcal/mol (Group contribution)
14. gamma-Amino-gamma-cyanobutanoate aminohydrolase (rxn15274): NH3 + D-Glutamate => 2 H2O + H+ + 4-Amino-4-cyanobutanoic acid. EC 3.5.5.1
15. gamma-Amino-gamma-cyanobutanoate aminohydrolase (rxn01377): 2 H2O + H+ + 4-Amino-4-cyanobutanoic acid <=> NH3 + L-Glutamate. EC 3.5.5.1
16. (5-Glutamyl)-peptide:amino-acid 5-glutamyltransferase (rxn02791): L-Glutamate + L-3-Cyanoalanine <=> H2O + gamma-Glutamyl-beta-cyanoalanine. EC 2.3.2.2; dG'0 3.9 +/- 0.7 kcal/mol (eQuilibrator)
17. L-phenylalanine,NADPH:oxygen oxidoreductase (N-hydroxylating) (rxn16423): NADPH + O2 + L-Phenylalanine => H2O + NADP + N-Hydroxy-L-phenylalanine. EC 1.14.13.124
18. N-hydroxy-L-phenylalanine,NADPH:oxygen oxidoreductase (N-hydroxylating) (rxn16424): NADPH + O2 + H+ + N-Hydroxy-L-phenylalanine => H2O + NADP + N,N-Dihydroxy-L-phenylalanine. EC 1.14.13.124
19. R09581 (rxn16425): H+ + N,N-Dihydroxy-L-phenylalanine => H2O + CO2 + (E)-Phenylacetaldoxime. EC 1.14.13.124
20. unnamed reaction (rxn39977): (E)-Phenylacetaldoxime <=> (Z)-Phenylacetaldehyde oxime. dG'0 0.0 +/- 0.0 kcal/mol (eQuilibrator)
21. (Z)-phenylacetaldehyde-oxime hydro-lyase (rxn07454): (Z)-Phenylacetaldehyde oxime => H2O + Benzyl cyanide. EC 4.99.1.7
22. valine N-monooxygenase (rxn24036): NADPH + O2 + L-Valine => H2O + NADP + N-hydroxy-L-valine
23. CYP79D2 (rxn24038): NADPH + O2 + H+ + N-hydroxy-L-valine => H2O + NADP + N,N-dihydroxy-L-valine
24. N,N-dihydroxy-L-valine carboxy-lyase (rxn24040): H+ + N,N-dihydroxy-L-valine => H2O + CO2 + Isobutyraldehyde oxime
25. 2-methylpropanal-oxime cis-trans isomerase (rxn24042): Isobutyraldehyde oxime <=> (Z)-2-methylpropanal-oxime. dG'0 0.0 +/- 0.0 kcal/mol (eQuilibrator)
26. unnamed reaction (rxn39976): NADPH + O2 + H+ + (Z)-2-methylpropanal-oxime => 2 H2O + NADP + Acetone cyanhydrin
27. RXN-5341.c (rxn24067): H2O + Linamarin => beta-D-Glucose + Acetone cyanhydrin. EC 3.2.1.21
28. amygdalin beta-glucosidase (rxn15386): beta-D-Glucose + (R)-Prunasin <=> H2O + (R)-Amygdalin. EC 3.2.1.117; dG'0 1.6 +/- 0.4 kcal/mol (eQuilibrator)
29. amygdalin beta-glucosidase (rxn02139): D-Glucose + (R)-Prunasin <=> H2O + (R)-Amygdalin. EC 3.2.1.117; dG'0 1.7 +/- 0.4 kcal/mol (eQuilibrator)
30. amygdalin beta-glucosidase (rxn15387): (R)-Prunasin + alpha-D-Glucose <=> H2O + (R)-Amygdalin. EC 3.2.1.117; dG'0 1.6 +/- 0.4 kcal/mol (eQuilibrator)
31. unnamed reaction (rxn40387): UDP-glucose + (R)-Prunasin <=> UDP + H+ + (R)-Amygdalin. dG'0 -3.0 +/- 0.6 kcal/mol (eQuilibrator)
32. CYP79D3 (rxn25721): NADPH + O2 + L-Isoleucine => H2O + NADP + 2-(hydroxyamino)-3-methylpentanoate
33. CYP79D3 (rxn25725): NADPH + O2 + H+ + 2-(hydroxyamino)-3-methylpentanoate => H2O + NADP + N,N-dihydroxy-L-isoleucine
34. unnamed reaction (rxn39973): H+ + N,N-dihydroxy-L-isoleucine => H2O + CO2 + 2-methylbutanal oxime
35. unnamed reaction (rxn39974): 2-methylbutanal oxime <=> (Z)-2-methylbutanal oxime. dG'0 0.0 +/- 0.0 kcal/mol (eQuilibrator)
36. unnamed reaction (rxn39975): NADPH + O2 + H+ + (Z)-2-methylbutanal oxime => 2 H2O + NADP + (2R)-2-Hydroxy-2-methylbutanenitrile
37. RXN-9643.c.metaexp.CPD-12575_CPD-12699 (rxn37424): UDP-glucose + (2R)-2-Hydroxy-2-methylbutanenitrile <=> UDP + H+ + Lotaustralin. EC 2.4.1.63
38. RXN-9674.c (rxn25763): H2O + Lotaustralin => beta-D-Glucose + (2R)-2-Hydroxy-2-methylbutanenitrile. EC 3.2.1.21
39. (R)-Prunasin beta-D-glucohydrolase (rxn15342): H2O + (R)-Prunasin <=> beta-D-Glucose + Mandelonitrile. EC 3.2.1.118; dG'0 -2.6 +/- 0.4 kcal/mol (eQuilibrator)
40. Mandelonitrile benzaldehyde-lyase (cyanide-forming) (rxn01296): Mandelonitrile <=> HCN + Benzaldehyde. EC 4.1.2.10
41. R01410 (rxn01024): NH3 + Acetaldehyde + HCN => H2O + H+ + alpha-Aminopropiononitrile. EC 2.7.1.59, 4.2.1.66, 5.1.3.8
42. alpha-Aminopropiononitrile aminohydrolase (rxn15410): 2 H2O + H+ + alpha-Aminopropiononitrile <=> NH3 + D-Alanine. EC 3.5.5.1
43. gamma-Amino-gamma-cyanobutanoate aminohydrolase (rxn39313): NH3 + DL-Glutamate => 2 H2O + H+ + 4-Amino-4-cyanobutanoic acid
44. L-aspartate:ammonia ligase (AMP-forming) (rxn00340): ATP + NH3 + L-Aspartate <=> PPi + AMP + H+ + L-Asparagine. EC 6.3.1.1, 6.3.5.4
45. L-Asparagine amidohydrolase (rxn00342): H2O + L-Asparagine <=> NH3 + L-Aspartate. EC 3.5.1.1, 3.5.1.38
46. 3-Cyano-L-alanine aminohydrolase (rxn00343): 2 H2O + L-3-Cyanoalanine <=> NH3 + L-Aspartate. EC 3.5.5.4
47. L-asparagine hydro-lyase (3-cyanoalanine-forming) (rxn00937): L-Asparagine <=> H2O + L-3-Cyanoalanine. EC 4.2.1.65
48. 3-cyano-L-alanine carboxy-lyase (3-aminopropiononitrile-forming) (rxn04465): H+ + L-3-Cyanoalanine => CO2 + 3-Aminopropiononitrile. EC 4.1.1.-
49. gamma-Glutamyl-beta-aminopropiononitrile amidohydrolase (rxn14123): L-Glutamate + 3-Aminopropiononitrile <=> H2O + gamma-Glutamyl-3-aminopropiononitrile. EC 2.3.2.2; dG'0 3.9 +/- 0.7 kcal/mol (eQuilibrator)
50. R01650 (rxn01206): NH3 + HCN + 4-Oxobutanoate => H2O + H+ + 4-Amino-4-cyanobutanoic acid
51. (R)-Prunasin beta-D-glucohydrolase (rxn01860): H2O + (R)-Prunasin <=> D-Glucose + Mandelonitrile. EC 3.2.1.118; dG'0 -2.7 +/- 0.5 kcal/mol (eQuilibrator)
52. UDP-D-glucose:(R)-mandelonitrile beta-D-glucosyltransferase (rxn40386): UDP-glucose + Mandelonitrile <=> UDP + H+ + (R)-Prunasin. EC 2.4.1.354; dG'0 -2.0 +/- 0.6 kcal/mol (eQuilibrator)
53. (R)-Prunasin beta-D-glucohydrolase (rxn15343): H2O + (R)-Prunasin <=> Mandelonitrile + alpha-D-Glucose. EC 3.2.1.118; dG'0 -2.6 +/- 0.4 kcal/mol (eQuilibrator)
54. L-cysteine hydrogen-sulfide-lyase (adding HCN) (rxn02516): L-Cysteine + HCN => H+ + H2S + L-3-Cyanoalanine. EC 4.4.1.9
55. UDPglucose:(S)-4-hydroxymandelonitrile beta-D-glucosyltransferase (rxn02991): UDP-glucose + (S)-4-Hydroxymandelonitrile <=> UDP + H+ + Dhurrin. EC 2.4.1.85; dG'0 -2.0 +/- 0.6 kcal/mol (eQuilibrator)
56. RXN-9588.c (rxn25680): H2O + Dhurrin <=> beta-D-Glucose + (S)-4-Hydroxymandelonitrile. EC 3.2.1.-; dG'0 -2.6 +/- 0.4 kcal/mol (eQuilibrator)
57. (2R)-2-Hydroxy-2-methylbutanenitrile butan-2-one-lyase (cyanide forming) (rxn16199): HCN + MEK => (2R)-2-Hydroxy-2-methylbutanenitrile. EC 4.1.2.46
58. hydrogen cyanide aminohydrolase (rxn39260): 2 H2O + HCN => NH3 + Formate. EC 3.5.5.-
59. (Z)-phenylacetaldehyde-oxime,NADPH:oxygen oxidoreductase (rxn40385): NADPH + O2 + H+ + (Z)-Phenylacetaldehyde oxime => 2 H2O + NADP + Mandelonitrile